EC 3.2.1.1: alpha-amylase (BRENDA) (part 19 of 48)

Inhibitors (-) (continued):
- Tris (starch-hydrolyzing activity in presence of Tris of different concentrations, pH 7.4, 37°C); Bacillus licheniformis [Ghalanbor 2008]
- Triton X-100; Bacillus sp. (in: Bacteria), Bacillus subtilis [Chi 2010, Arabaci 2018]
- Triton X-100 (0.2%, 40% inhibition); Geobacillus thermoleovorans [Uma Maheswar Rao 2007]
- Triton X-100 (12.4% inhibition at 10%); Bacillus licheniformis [Wu 2018]
- Triton X-100 (15% inhibition at 0.1%, 20% at 0.2%); Geobacillus sp. K1C [Sudan 2018]
- Triton X-100 (17% inhibition at 1 mM, 51.5% at 10 mM); Bacillus sp. dsh19-1 [Dou 2018]
- Triton X-100 (18% inhibition); Streptomyces fragilis [Nithya 2017]
- Triton X-100 (45% inhibition at 10%); Arthrobacter agilis [Kim 2017]
- Triton X-100 (83% residual activity at 5% (v/v)); Bacillus mojavensis [Hmidet 2010]
- Triton X-100 (mutant M197A, concentration of 10% incubation at 60°C for 1 h, 71% residual relative activity, assay at 80°C and pH 5.6); Geobacillus stearothermophilus [Khemakhem 2009]
- Tween 20 (20% inhibition at 0.1-0.2%); Geobacillus sp. K1C [Sudan 2018]
- Tween 20 (26% inhibition); Streptomyces fragilis [Nithya 2017]
- Tween 20 (8.9% inhibition at 20%, 9.2% activation at 10%); Bacillus licheniformis [Wu 2018]
- Tween 20 (85% residual activity at 5% (v/v)); Bacillus mojavensis [Hmidet 2010]
- Tween 20 (89.4% inhibition at 1% v/v); Haloterrigena turkmenica [Santorelli 2016]
- Tween 80 (10% inhibition at 0.1%, 25% at 0.2%); Geobacillus sp. K1C [Sudan 2018]
- Tween 80 (22% inhibition); Streptomyces fragilis [Nithya 2017]
- Tween 80 (8.3% inhibition at 20%); Bacillus licheniformis [Wu 2018]
- Tween 80 (adversely affects alpha-amylase in the immobilized state as compared to the free enzyme); Laceyella sacchari [Shukla 2016]
- Tween-20; Bacillus sp. (in: Bacteria) [Chi 2010]
- Tween-20 (mutant M197A, concentration of 10% incubation at 60°C for 1 h, 94% residual relative activity, assay at 80°C and pH 5.6); Geobacillus stearothermophilus [Khemakhem 2009]
- Tween-80; Bacillus sp. (in: Bacteria) [Chi 2010]
- Tween-80 (mutant M197A, concentration of 10% incubation at 60°C for 1 h, 88% residual relative activity, assay at 80°C and pH 5.6); Geobacillus stearothermophilus [Khemakhem 2009]
- Urea; Streptomyces coelicolor A3, Bacillus subtilis [Homaei 2016, Arabaci 2018]
- Urea (0.6 M, 50% decrease of enzyme activity compared to control, the circular dichroism spectra in the presence of urea reveals the unfolding of the enzyme which leads to changes in both alpha-helices as well as beta-sheets content. These conformational chages could be responsible for the decline in the alpha-amylase activity); Geobacillus thermoleovorans [Uma Maheswar Rao 2008]
- Urea (19% residual activity at 8 mM urea for midgut alpha-amylase and 62% residual activity at 4 mM urea for salivary gland alpha-amylase); Glyphodes pyloalis [Yezdani 2010]
- Urea (25.8% residual activity at 1 mM); Thermotoga neapolitana [Park 2010]
- Urea (5 M, pH 4.0, 55°C, 63% relative activity); Sclerotinia sclerotiorum [Ben Abdelmalek-Khedher 2008]
- Urea (51% inhibition at 6 M); Tepidimonas fonticaldi [Allala 2019]
- Urea (58.5% inhibition at 1 mM); Paenibacillus sp. SSG-1 [Xu 2018]
- Urea (64.5% inhibition at 1%); Arthrobacter agilis [Kim 2017]
- Urea (8 M, 86% inhibition); Bacillus sp. (in: Bacteria) [Burhan 2003]
- Urea (87.5% inhibition at 8 M); Bacillus subtilis [Das 2004]
- Urea (91% inhibition at 2 mM); Anoxybacillus sp. AH1 [Acer 2016]
- Urea (inhibition of isozymes AI-1 and AI-2, and AII, at 5 mM); Meretrix lusoria [Tsao 2004]
- Urea (retains 58 and 16% relative activity after inhibition with 5 and 10 mM urea, respectively, pH 5.0, 50°C); Bacillus amyloliquefaciens [Gangadharan 2009]
- Vigna unguiculata defensin (i.e. VuD1, plant defensins are small protein consisting of 45-54 amino acids, below 5% inhibition with 0.1 mg/ml inhibitor, pH 6.5, 37°C); Callosobruchus maculatus [Pelegrini 2008]
- Vigna unguiculata defensin (i.e. VuD1, plant defensins are small protein consisting of 45-54 amino acids, below 60% inhibition with 0.1 mg/ml inhibitor, pH 6.5, 37°C, Lys1 from the defensin VuD1 appears to interact with residue Asp204 from the anylase ZSA, which is located inside the catalytic site, analyzed by in silico docking experiments); Zabrotes subfasciatus [Pelegrini 2008]
- Vigna unguiculata defensin (i.e. VuD1, plant defensins are small protein consisting of 45-54 amino acids, below 62% inhibition with 0.1 mg/ml inhibitor, pH 6.5, 37°C); Acanthoscelides obtectus [Pelegrini 2008]
- Vigna unguiculata defensin (i.e. VuD1, plant defensins are small protein consisting of 45-54 amino acids, ca. 12% inhibition with 0.1 mg/ml inhibitor, pH 6.5, 37°C, low inhibition activity in pig is probably related to extended loops in the structural core of the amylase, reducing the contact between defensin VuD1 and the catalytic site); Sus scrofa [Pelegrini 2008]
- Vigna unguiculata defensin (i.e. VuD1, plant defensins are small protein consisting of 45-54 amino acids, ca. 38% inhibition with 0.1 mg/ml inhibitor, pH 6.5, 37°C); Homo sapiens [Pelegrini 2008]
- wheat alpha-amylase inhibitor 0.19 (inhibitor 0.19 isolated from wheat kernels, inhibits both isozymes AoA1 and AoA2 in vitro and in vivo, stoichiometry of inhibition of isozymes, biological activity of inhibitor 0.19, overview); Acanthoscelides obtectus [Franco 2005]
- wheat alpha-amylase inhibitor 0.35 (inhibitor 0.35 isolated from wheat kernels, inhibits both isozymes AoA1 and AoA2 in vitro and in vivo, stoichiometry of inhibition of isozymes, biological activity of inhibitor 0.53, overview); Acanthoscelides obtectus [Franco 2005]
- wheat amylase inhibitor; Struthio camelus [Oosthuizen 1994]
- wheat amylase inhibitor (a proteinaceous inhibitor); Callosobruchus chinensis, Tribolium castaneum [Channale 2016]
- wheat amylase inhibitor (alpha-amylase inhibitor from wheat kernel, purification); Gallus gallus, Homo sapiens, Sus scrofa, Tenebrio molitor [Buonocore 1985]
- wheat amylase inhibitor (from Triticum aestivum; from Triticum aestivum); Helicoverpa armigera [Bhide 2015]
- wheat amylase inhibitor (maximal inhibition at pH 7); Bacillus subtilis [Orlando 1983]
- wheat amylase inhibitor (wheat flour protein inhibitor, formation of an enzyme-inhibitor complex); Tenebrio molitor [Buonocore 1976a]
- wheat seed amylase inhibitor; Gadus morhua, Oncorhynchus mykiss, Salmo salar [Froystad 2006]
- xylitol (competitive); Aspergillus flavus [Ali 1989]
- Zizyphus mauritiana seed extract (herbal medicine for the treatment of diabetes in Ayurvedic system of medicine, 12% relative inhibition compared to control without the addition of medicinal plant extract, non-competitive inhibition determined by a Dixon plot, pH 6.9); Sus scrofa [Karthic 2008]
- Zn2+; Niallia circulans, Clostridium butyricum, Bacillus licheniformis, Pyrococcus furiosus, Vibrio sp., Geobacillus stearothermophilus, Bacillus sp. (in: Bacteria), Lactococcus lactis, Glycine max, Wangia sp. C52, Zunongwangia profunda, Bacillus subtilis [Takasaki 1982, Tanaka 1987, Krishnan 1983, Laderman 1993, Najafi 2005a, Al-Qodah 2006, Pancha 2010, Wasko 2010, Kumari 2010, Homaei 2016, Arabaci 2018]
- Zn2+ (0.1 M, 85% inhibition); Hyphopichia burtonii [Moulin 1978]
- Zn2+ (0.1 mM, 30% inhibition); Lysinibacillus sphaericus [Al-Qodah 2007]
- Zn2+ (0.5 mM ZnSO4, 43% inhibition); Thermoactinomyces sp. [Obi 1984]
- Zn2+ (1 mM ZnCl2, 45% loss of activity); Streptomyces megasporus [Dey 1999]
- Zn2+ (1 mM, 28% inhibition of wild-type enzyme, 37% inhibition of mutant enzyme L134R/S320A); Bacillus subtilis [Liu 2008a]
- Zn2+ (1 mM, 37°C, 30 min, pH 6.5, 83% relative activity); Streptomyces gulbargensis [Syed 2009]
- Zn2+ (1 mM, 53% residual activity); Mycothermus thermophilus [Aquino 2003b]
- Zn2+ (1 mM, 78% loss of activity); Corallococcus coralloides [Farez-Vidal 1995]
- Zn2+ (1 mM, 87% inactivation); Bacteria [Sugita 1997]
- Zn2+ (1 mM, 87.6% inhibition); Cryptococcus sp. (in: Fungi) [Iefuji 1996]
- Zn2+ (1 mM, complete inhibition); Bacillus sp. (in: Bacteria) [Igarashi 1998]
- Zn2+ (1 mM, pH 8.0, 24 h at 4°C, 94% and 64% residual activity for Amy I and Amy II, respectively); Eisenia fetida [Ueda 2008]
- Zn2+ (10 mM, 60% inhibition); Hyphopichia burtonii [Takeuchi 2006]
- Zn2+ (10 mM, 80% loss of activity); Halorubrum xinjiangense [Moshfegh 2013]
- Zn2+ (10 mM, 84% inhibition); Thermomonospora vulgaris [Allam 1975]
- Zn2+ (10 mM, strong inhibition of enzyme form Amyl I, Amyl II and Amyl III); Aspergillus awamori [Anindyawati 1998]
- Zn2+ (16% residual activity at 5 mM); Bacillus mojavensis [Hmidet 2010]
- Zn2+ (2 mM 30.3% inhibition); Bacillus subtilis [Hayashida 1988]
- Zn2+ (2 mM, about 85% inhibition); Fusicoccum sp. [Champreda 2007]
- Zn2+ (2 mM, no residual activity); uncultured organism [Vester 2015]
- Zn2+ (20 mM); Haloarcula sp. [Fukushima 2005]
- Zn2+ (20% inhibition at 5 mM); Bifidobacterium longum [Lee 2016]
- Zn2+ (22% residual activity at 10 mM); Carthamus tinctorius [Ben Elarbi 2009]
- Zn2+ (25% inhibition at 1 mM); Aspergillus oryzae [Bhanja Dey 2015]
- Zn2+ (26% inhibition at 1 mM, 73% at 5 mM); Aspergillus flavus [Karim 2018]
- Zn2+ (35% inhibition at 5 mM); Trichoderma pseudokoningii [Abdulaal 2018]
- Zn2+ (36% inhibition at 1 mM); Arthrobacter agilis [Kim 2017]
- Zn2+ (5 mM ZnSO4, 95% inhibition); Bacillus subtilis [Takasaki 1985]
- Zn2+ (5 mM ZnSO4, complete inhibition); Niallia circulans [Takasaki 1983]
- Zn2+ (5 mM, complete inhibition); Pyrococcus furiosus [Jorgensen 1997]
- Zn2+ (5 mM, weak inhibition); Alkalimonas amylolytica [Wang 2006]
- Zn2+ (5% residual activity at 2 mM); Citrus sinensis [Mohamed 2010]
- Zn2+ (50% residual activity at 5 mM, at 80°C and pH 5.0); Geobacillus sp. [Dheeran 2010]
- Zn2+ (54% inhibition of wild-type and mutant enzymes at 5 mM); Microbacterium foliorum [Roohi 2018]
- Zn2+ (59.2% inhibition at 1 mM, 94.3% at 5 mM); Bacillus licheniformis [Wu 2018]
- Zn2+ (64% residual activity at 10 mM); Geobacillus sp. [Mollania 2010]
- Zn2+ (70.4% residual activity at 1 mM); Thermotoga neapolitana [Park 2010]
- Zn2+ (80% inhibition at 4 mM); Saitozyma flava [Galdino 2011]
- Zn2+ (80.5% inhibition at 1 mM); Paenibacillus sp. SSG-1 [Xu 2018]
- Zn2+ (88% inhibition at 1-5 mM); Bacillus amyloliquefaciens [Demirkan 2005]
- Zn2+ (93% inhibition at 1 mM); Anoxybacillus sp. AH1 [Acer 2016]
- Zn2+ (about 30% residual activity at 10 mM); Bacillus sp. (in: Bacteria) [Asoodeh 2010]
- Zn2+ (addition to growth medium in logarithmic phase, 0.03 mM, about 50% inhibition of enzyme expression, at 1 mM 100% inhibition. Addition to enzyme assay, 36.3% inhibition at 1.5 mM); Anoxybacillus amylolyticus [Poli 2009]
- Zn2+ (complete inhibition of isozyme AI-1, high inhibition of isozymes AII and AI-2, at 5 mM); Meretrix lusoria [Tsao 2004]
- Zn2+ (inhibits 79% at 5 mM); Tepidimonas fonticaldi [Allala 2019]
- Zn2+ (shows no significant effect with 5 mM Zn2+, 90% relative activity, lead to inhibition with 10 mM, 56% relative activity); Bacillus amyloliquefaciens [Gangadharan 2009]
- Zn2+ strong inhibition of isozyme BAA; Bacillus sp. (in: Bacteria) [Bernhardsdotter 2005]
- ZnCl2 (1 mM, complete inhibition); Pyrococcus sp. [Tachibana 1996]
- ZnCl2 (10 mM, 93% inhibition); Mycothermus thermophilus [Aquino 2003a]
- ZnCl2 (30 mM, complete inhibition); Gracilibacillus dipsosauri [Deutch 2002]
- ZnCl2 (5 mM, 37% inhibition); Bacillus sp. (in: Bacteria) [Burhan 2003]
- ZnCl2 (5 mM, 70% inhibition; 5 mM, 74% inhibition; 5 mM, 80% inhibition); Eleusine coracana [Nirmala 2003]
- ZnSO4 (1 mM, 40°C, 30 min, 47% loss of activity, alpha-amylase I); Halalkalibacterium halodurans [Murakami 2007]
- ZnSO4 (2 mM, pH 6.5, 50°C, 37% relative activity); Haliotis discus discus [Nikapitiya 2009]

References:
[Takasaki 1982] Takasaki, Y. Production of maltohexaose by alpha-amylase from Bacillus circulans G-6 (1982), Agric. Biol. Chem., 46, 1539-1547.
[Ali 1989] Ali, F.S.; Abdel-Moneim, A.A. Physico-chemical properties of Aspergillus flavus var. columnaris alpha-amylase (1989), Zentralbl. Mikrobiol., 144, 615-621.
[Hayashida 1988] Hayashida, S.; Teramoto, Y.; Inoue, T. Production and characterization of raw-potato-starch-digesting alpha-amylase from Bacillus subtilis 65 (1988), Appl. Environ. Microbiol., 54, 1516-1522.
[Tanaka 1987] Tanaka, T.; Ishimoto, E.; Shimomura, Y.; Taniguchi, M.; Oi, S. Purification and some properties of raw starch-binding amylase of Clostridium butyricum T-7 isolated from mesophilic methane sludge (1987), Agric. Biol. Chem., 51, 399-405.
[Buonocore 1985] Buonocore, V.; De Biasi, M.G.; Giardina, P.; Poerio, E.; Silano, V. Purification and properties of an alpha-amylase tetrameric inhibitor from wheat kernel (1985), Biochim. Biophys. Acta, 831, 40-48.
[Takasaki 1985] Takasaki, Y. An amylase producing maltotriose from Bacillus subtilis (1985), Agric. Biol. Chem., 49, 1091-1097.
[Obi 1984] Obi, S.K.C.; Odibo, F.J.C. Some properties of a highly thermostable alpha-amylase from a Thermoactibomyces sp. (1984), Can. J. Microbiol., 30, 780-785.
[Takasaki 1983] Takasaki, Y. An amylase producing maltotetraose and maltopentaose from Bacillus circulans (1983), Agric. Biol. Chem., 47, 2193-2199.
[Krishnan 1983] Krishnan, T.; Chandra, A.K. Purification and characterization of alpha-amylase from Bacillus licheniformis CUMC305 (1983), Appl. Environ. Microbiol., 46, 430-437.
[Orlando 1983] Orlando, A.R.; Ade, P.; di Maggio, D.; Fanelli, C.; Vittozzi, L. The purification of a novel amylase from Bacillus subtilis and its inhibition by wheat proteins (1983), Biochem. J., 209, 561-564.
[Moulin 1978] Moulin, G.; Glazy, P. Etude de l'alpha amylase de la paroi de Pichia burtonii Boidin (1978), Z. Allg. Mikrobiol., 18, 269-274.
[Buonocore 1976a] Buonocore, V.; Poerio, E.; Pace, W.; Petrucci, T.; Silano, V.; Tomasi, M. Interaction of Tenebrio molitor L. alpha-amylase with a wheat flour protein inhibitor (1976), FEBS Lett., 67, 202-206.
[Allam 1975] Allam, A.M.; Hussein, A.M.; Ragab, A.M. Amylase of the thermophilic actinomycete Thermomonospora vulgaris (1975), Z. Allg. Mikrobiol., 15, 393-398.
[Laderman 1993] Laderman, K.A.; Davis, B.R.; Krutzsch, H.C.; Lewis, M.S.; Griko, Y.V.; Privalov, P.L.; Anfinsen, C.B. The purification and characterization of an extremely thermostable alpha-amylase from the hyperthermophilic archaebacterium Pyrococcus furiosus (1993), J. Biol. Chem., 268, 24394-24401.
[Jorgensen 1997] Jorgensen, S.; Vorgias, C.E.; Antranikian G. Cloning, sequencing, characterization, and expression of an extracellular alpha-amylase from the hyperthermophilic archaeon Pyrococcus furiosus in Escherichia coli and Bacillus subtilis (1997), J. Biol. Chem., 272, 16335-16342.
[Igarashi 1998] Igarashi, K.; Hatada, Y.; Hagihara, H.; Saeki, K.; Takaiwa, M.; Uemura, T.; Ara, K.; Ozaki, K.; Kawai, S.; Kobayashi, T.; Ito, S. Enzymatic properties of a novel liquefying alpha-amylase from an alkaliphilic Bacillus isolate and entire nucleotide and amino acid sequences (1998), Appl. Environ. Microbiol., 64, 3282-3289.
[Farez-Vidal 1995] Farez-Vidal, M.E.; Fernandez-Vivas, A.; Gonzales, F.; Arias, J.M. Properties and significance of an alpha-amylase produced by Myxococcus coralloides D (1995), J. Appl. Bacteriol., 78, 14-19.
[Dey 1999] Dey, S.; Agarwal, S.O. Characterization of a thermostable alpha-amylase from a thermophilic Streptomyces megasporus strain SD12 (1999), Indian J. Biochem. Biophys., 36, 150-157.
[Anindyawati 1998] Anindyawati, T.; Melliawati, R.; Ito, K.; Iizuka, M.; Minamiura, N. Three Different Types of ?-Amylases from Aspergillus awamori KT-11: Their Purifications, Properties, and Specificities. (1998), Biosci. Biotechnol. Biochem., 62, 1351-1357.
[Iefuji 1996] Iefuji, H.; Chino, M.; Kato, M.; Iimura, Y. Raw-starch-digesting and thermostable alpha-amylase from the yeast Cryptococcus sp. S-2: purification, characterization, cloning and sequencing (1996), Biochem. J., 318, 989-996.
[Oosthuizen 1994] Oosthuizen, V.; Naude, R.J.; Oelofsen, W.; Muramoto, K.; Kamiya, H. Ostrich, pancreatic alpha-amylase: kinetic properties, amino terminal sequence and subsite structure (1994), Int. J. Biochem., 26, 1313-1321.
[Sugita 1997] Sugita, H.; Kuruma, A.; Deguchi, Y. Purification and Some Properties of an ?-Amylase from an Anaerobic Bacterium Isolated from Coastal Sediment. (1997), Biosci. Biotechnol. Biochem., 61, 1757-1759.
[Aquino 2003a] Aquino, A.C.; Jorge, J.A.; Terenzi, H.F.; Polizeli, M.L. Studies on a thermostable alpha-amylase from the thermophilic fungus Scytalidium thermophilum (2003), Appl. Microbiol. Biotechnol., 61, 323-328.
[Deutch 2002] Deutch, C.E. Characterization of a salt-tolerant extracellular alpha-amylase from Bacillus dipsosauri (2002), Lett. Appl. Microbiol., 35, 78-84.
[Nirmala 2003] Nirmala, M.; Muralikrishna, G. Three alpha-amylases from malted finger millet (Ragi, Eleusine coracana, Indaf-15) - purification and partial characterization (2003), Phytochemistry, 62, 21-30.
[Burhan 2003] Burhan, A.; Nisa, U.; Gokhan, C.; Omer, C.; Ashabil, A.; Osman, G. Enzymatic properties of a novel thermostable, thermophilic, alkaline and chelator-resistant amylase from an alkaliphilic Bacillus sp. isolate ANT-6 (2003), Proc. Biochem., 38, 1397-1403.
[Das 2004] Das, K.; Doley, R.; Mukherjee, A.K. Purification and biochemical characterization of a thermostable, alkaliphilic, extracellular alpha-amylase from Bacillus subtilis DM-03, a strain isolated from the traditional fermented food of India (2004), Biotechnol. Appl. Biochem., 40, 291-298.
[Najafi 2005a] Najafi, M.F.; Kembhavi, A. One step purification and characterization of an extracellular alpha-amylase from marine Vibrio sp. (2005), Enzyme Microb. Technol., 36, 535-539.
[Tsao 2004] Tsao, C.; Hsu, Y.; Chao, L.; Jiang, S. Purification and characterization of three amylases from viscera of hard clam Meretrix lusoria (2004), Fish. Sci., 70, 174-182.
[Franco 2005] Franco, O.L.; Melo, F.R.; Mendes, P.A.; Paes, N.S.; Yokoyama, M.; Coutinho, M.V.; Bloch, C.; Grossi-de-Sa, M.F. Characterization of two Acanthoscelides obtectus alpha-amylases and their inactivation by wheat inhibitors (2005), J. Agric. Food Chem., 53, 1585-1590.
[Bernhardsdotter 2005] Bernhardsdotter, E.C.; Ng, J.D.; Garriott, O.K.; Pusey, M.L. Enzymic properties of an alkaline chelator-resistant alpha-amylase from an alkaliphilic Bacillus sp. isolate L1711 (2005), Process Biochem., 40, 2401-2408.
[Demirkan 2005] Demirkan, E.S.; Mikami, B.; Adachi, M.; Higasa, T.; Utsumi, S. alpha-Amylase from B. amyloliquefaciens: purification, characterization, raw starch degradation and expression in E. coli (2005), Process Biochem., 40, 2629-2636.
[Al-Qodah 2007] Al-Qodah, Z.; Daghstani, H.; Geopel, P.; Lafi, W. Determination of kinetic parameters of alpha-amylase producing thermophile Bacillus sphaericus (2007), Afr. J. Biotechnol., 6, 699-706.
[Uma Maheswar Rao 2007] Uma Maheswar Rao, J.L.; Satyanarayana, T. Purification and characterization of a hyperthermostable and high maltogenic alpha-amylase of an extreme thermophile Geobacillus thermoleovorans (2007), Appl. Biochem. Biotechnol., 142, 179-193.
[Liu 2008a] Liu, Y.H.; Lu, F.P.; Li, Y.; Yin, X.B.; Wang, Y.; Gao, C. Characterisation of mutagenised acid-resistant alpha-amylase expressed in Bacillus subtilis WB600 (2008), Appl. Microbiol. Biotechnol., 78, 85-94.
[Takeuchi 2006] Takeuchi, A.; Shimizu-Ibuka, A.; Nishiyama, Y.; Mura, K.; Okada, S.; Tokue, C.; Arai, S. Purification and characterization of an alpha-amylase of Pichia burtonii isolated from the traditional starter "murcha" in Nepal (2006), Biosci. Biotechnol. Biochem., 70, 3019-3024.
[Champreda 2007] Champreda, V.; Kanokratana, P.; Sriprang, R.; Tanapongpipat, S.; Eurwilaichitr, L. Purification, biochemical characterization, and gene cloning of a new extracellular thermotolerant and glucose tolerant maltooligosaccharide-forming alpha-amylase from an endophytic ascomycete Fusicoccum sp. BCC4124 (2007), Biosci. Biotechnol. Biochem., 71, 2010-2020.
[Murakami 2007] Murakami, S.; Nishimoto, H.; Toyama, Y.; Shimamoto, E.; Takenaka, S.; Kaulpiboon, J.; Prousoontorn, M.; Limpaseni, T.; Pongsawasdi, P.; Aoki, K. Purification and characterization of two alkaline, thermotolerant alpha-amylases from Bacillus halodurans 38C-2-1 and expression of the cloned gene in Escherichia coli (2007), Biosci. Biotechnol. Biochem., 71, 2393-2401.
[Wang 2006] Wang, N.; Zhang, Y.; Wang, Q.; Liu, J.; Wang, H.; Xue, Y.; Ma, Y. Gene cloning and characterization of a novel alpha-amylase from alkaliphilic Alkalimonas amylolytica (2006), Biotechnol. J., 1, 1258-1265.
[Al-Qodah 2006] Al-Qodah, Z. Production and characterization of thermostable alpha-amylase by thermophilic Geobacillus stearothermophilus (2006), Biotechnol. J., 1, 850-857.
[Froystad 2006] Froystad, M.K.; Lilleeng, E.; Sundby, A.; Krogdahl, A. Cloning and characterization of alpha-amylase from Atlantic salmon (Salmo salar L.) (2006), Comp. Biochem. Physiol. A, 145, 479-492.
[Uma Maheswar Rao 2008] Uma Maheswar Rao, J.L.; Satyanarayana, T. Biophysical and biochemical characterization of a hyperthermostable and Ca2+ -independent alpha-amylase of an extreme thermophile Geobacillus thermoleovorans (2008), Appl. Biochem. Biotechnol., 150, 205-219.
[Gangadharan 2009] Gangadharan, D.; Nampoothiri, K.M.; Sivaramakrishnan, S.; Pandey, A. Biochemical characterization of raw-starch-digesting alpha amylase purified from Bacillus amyloliquefaciens (2009), Appl. Biochem. Biotechnol., 158, 653-662.
[Khemakhem 2009] Khemakhem, B.; Ali, M.B.; Aghajari, N.; Juy, M.; Haser, R.; Bejar, S. Engineering of the alpha-amylase from Geobacillus stearothermophilus US100 for detergent incorporation (2009), Biotechnol. Bioeng., 102, 380-389.
[Ueda 2008] Ueda, M.; Asano, T.; Nakazawa, M.; Miyatake, K.; Inouye, K. Purification and characterization of novel raw-starch-digesting and cold-adapted alpha-amylases from Eisenia foetida (2008), Comp. Biochem. Physiol. B, 150, 125-130.
[Nikapitiya 2009] Nikapitiya, C.; Oh, C.; Whang, I.; Kim, C.G.; Lee, Y.H.; Kim, S.J.; Lee, J. Molecular characterization, gene expression analysis and biochemical properties of alpha-amylase from the disk abalone, Haliotis discus discus (2009), Comp. Biochem. Physiol. B, 152, 271-281.
[Karthic 2008] Karthic, K.; Kirthiram, K.S.; Sadasivam, S.; Thayumanavan, B. Identification of alpha amylase inhibitors from Syzygium cumini Linn seeds (2008), Indian J. Exp. Biol., 46, 677-680.
[Syed 2009] Syed, D.G.; Agasar, D.; Pandey, A. Production and partial purification of alpha-amylase from a novel isolate Streptomyces gulbargensis (2009), J. Ind. Microbiol. Biotechnol., 36, 189-194.
[Ben Abdelmalek-Khedher 2008] Ben Abdelmalek-Khedher, I.; Urdaci, M.C.; Limam, F.; Schmitter, J.M.; Marzouki, M.N.; Bressollier, P. Purification, characterization, and partial primary sequence of a major-maltotriose-producing alpha-amylase, ScAmy43, from Sclerotinia sclerotiorum (2008), J. Microbiol. Biotechnol., 18, 1555-1563.
[Ghalanbor 2008] Ghalanbor, Z.; Ghaemi, N.; Marashi, S.A.; Amanlou, M.; Habibi-Rezaei, M.; Khajeh, K.; Ranjbar, B. Binding of Tris to Bacillus licheniformis alpha-amylase can affect its starch hydrolysis activity (2008), Protein Pept. Lett., 15, 212-214.
[Pelegrini 2008] Pelegrini, P.B.; Lay, F.T.; Murad, A.M.; Anderson, M.A.; Franco, O.L. Novel insights on the mechanism of action of alpha-amylase inhibitors from the plant defensin family (2008), Proteins, 73, 719-729.
[Poli 2009] Poli, A.; Salerno, A.; Laezza, G.; di Donato, P.; Dumontet, S.; Nicolaus, B. Heavy metal resistance of some thermophiles: potential use of alpha-amylase from Anoxybacillus amylolyticus as a microbial enzymatic bioassay (2009), Res. Microbiol., 160, 99-106.
[Mohamed 2010] Mohamed, S.A.; Drees, E.A.; El-Badry, M.O.; Fahmy, A.S. Biochemical properties of alpha-amylase from peel of Citrus sinensis cv. Abosora (2010), Appl. Biochem. Biotechnol., 160, 2054-2065.
[Hmidet 2010] Hmidet, N.; Maalej, H.; Haddar, A.; Nasri, M. A Novel alpha-amylase from Bacillus mojavensis A21: Purification and biochemical characterization (2010), Appl. Biochem. Biotechnol., 162, 1018-1030.
[Dheeran 2010] Dheeran, P.; Kumar, S.; Jaiswal, Y.K.; Adhikari, D.K. Characterization of hyperthermostable alpha-amylase from Geobacillus sp. IIPTN (2010), Appl. Microbiol. Biotechnol., 86, 1857-1866.
[Park 2010] Park, K.M.; Jun, S.Y.; Choi, K.H.; Park, K.H.; Park, C.S.; Cha, J. Characterization of an exo-acting intracellular alpha-amylase from the hyperthermophilic bacterium Thermotoga neapolitana (2010), Appl. Microbiol. Biotechnol., 86, 555-566.
[Ben Elarbi 2009] Ben Elarbi, M.; Khemiri, H.; Jridi, T.; Ben Hamida, J. Purification and characterization of alpha-amylase from safflower (Carthamus tinctorius L.) germinating seeds (2009), C. R. Biol., 332, 426-432.
[Yezdani 2010] Yezdani, E.; Sendi, J.J.; Zibaee, A.; Ghadamyari, M. Enzymatic properties of alpha-amylase in the midgut and the salivary glands of mulberry moth, Glyphodes pyloalis Walker (Lepidoptera: Pyralidae) (2010), C. R. Biol., 333, 17-22.
[Mollania 2010] Mollania, N.; Khajeh, K.; Hosseinkhani, S.; Dabirmanesh, B. Purification and characterization of a thermostable phytate resistant alpha-amylase from Geobacillus sp. LH8 (2010), Int. J. Biol. Macromol., 46, 27-36.
[Asoodeh 2010] Asoodeh, A.; Chamani, J.; Lagzian, M. A novel thermostable, acidophilic alpha-amylase from a new thermophilic Bacillus sp. Ferdowsicous isolated from Ferdows hot mineral spring in Iran: Purification and biochemical characterization (2010), Int. J. Biol. Macromol., 46, 289-297.
[Galdino 2011] Galdino, A.S.; Silva, R.N.; Lottermann, M.T.; Alvares, A.C.; de Moraes, L.M.; Torres, F.A.; de Freitas, S.M.; Ulhoa, C.J. Biochemical and structural characterization of Amy1: an alpha-amylase from Cryptococcus flavus expressed in Saccharomyces cerevisiae (2011), Enzyme Res., 2011, 157294.
[Pancha 2010] Pancha, I.; Jain, D.; Shrivastav, A.; Mishra, S.K.; Shethia, B.; Mishra, S.; V P, M.; Jha, B. A thermoactive alpha-amylase from a Bacillus sp. isolated from CSMCRI salt farm (2010), Int. J. Biol. Macromol., 47, 288-291.
[Chi 2010] Chi, M.C.; Chen, Y.H.; Wu, T.J.; Lo, H.F.; Lin, L.L. Engineering of a truncated alpha-amylase of Bacillus sp. strain TS-23 for the simultaneous improvement of thermal and oxidative stabilities (2010), J. Biosci. Bioeng., 109, 531-538.
[Wasko 2010] Wasko, A.; Polak-Berecka, M.; Targonski, Z. A new protein of alpha-amylase activity from Lactococcus lactis (2010), J. Microbiol. Biotechnol., 20, 1307-1313.
[Kumari 2010] Kumari, A.; Singh, V.K.; Fitter, J.; Polen, T.; Kayastha, A.M. Alpha-amylase from germinating soybean (Glycine max) seeds - purification, characterization and sequential similarity of conserved and catalytic amino acid residues (2010), Phytochemistry, 71, 1657-1666.
[Tachibana 1996] Tachibana, Y.; Mendez Leclerre, M.; Fujiwara, S.; Takagi, M.; Imanaka, T. Cloning and expression of the alpha-amylase gene from the hyperthermophilic archaeon Pyrococcus sp. KOD 1, and characterization of the enzyme (1996), J. Ferment. Bioeng., 82, 224-232.
[Moshfegh 2013] Moshfegh, M.; Shahverdi, A.R.; Zarrini, G.; Faramarzi, M.A. Biochemical characterization of an extracellular polyextremophilic alpha-amylase from the halophilic archaeon Halorubrum xinjiangense (2013), Extremophiles, 17, 677-687.
[Fukushima 2005] Fukushima, T.; Mizuki, T.; Echigo, A.; Inoue, A.; Usami, R. Organic solvent tolerance of halophilic alpha-amylase from a Haloarchaeon, Haloarcula sp. strain S-1 (2005), Extremophiles, 9, 85-89.
[Vester 2015] Vester, J.; Glaring, M.; Stougaard, P. An exceptionally cold-adapted alpha-amylase from a metagenomic library of a cold and alkaline environment (2015), Appl. Microbiol. Biotechnol., 99, 717-727.
[Aquino 2003b] Aquino, A.C.; Jorge, J.A.; Terenzi, H.F.; Polizeli, M.L. Studies on a thermostable alpha-amylase from the thermophilic fungus Scytalidium thermophilum (2003), Appl. Microbiol. Biotechnol., 61, 323-328 .
[Nithya 2017] Nithya, K.; Muthukumar, C.; Kadaikunnan, S.; Alharbi, N.S.; Khaled, J.M.; Dhanasekaran, D. Purification, characterization, and statistical optimization of a thermostable alpha-amylase from desert actinobacterium Streptomyces fragilis DA7-7 (2017), 3 Biotech, 7, 350 .
[Karim 2018] Karim, K.M.R.; Husaini, A.; Sing, N.N.; Sinang, F.M.; Roslan, H.A.; Hussain, H. Purification of an alpha amylase from Aspergillus flavus NSH9 and molecular characterization of its nucleotide gene sequence (2018), 3 Biotech, 8, 204 .
[Kim 2017] Kim, S.M.; Park, H.; Choi, J.I. Cloning and characterization of cold-adapted alpha-amylase from antarctic Arthrobacter agilis (2017), Appl. Biochem. Biotechnol., 181, 1048-1059 .
[Bhanja Dey 2015] Bhanja Dey, T.; Banerjee, R. Purification, biochemical characterization and application of alpha-amylase produced by Aspergillus oryzae IFO-30103 (2015), Biocatal. Agricult. Biotechnol., 4, 83-90 .
[Bhide 2015] Bhide, A.J.; Channale, S.M.; Patil, S.S.; Gupta, V.S.; Ramasamy, S.; Giri, A.P. Biochemical, structural and functional diversity between two digestive alpha-amylases from Helicoverpa armigera (2015), Biochim. Biophys. Acta, 1850, 1719-1728 .
[Abdulaal 2018] Abdulaal, W.H. Purification and characterization of alpha-amylase from Trichoderma pseudokoningii (2018), BMC Biochem., 19, 4 .
[Dou 2018] Dou, S.; Chi, N.; Zhou, X.; Zhang, Q.; Pang, F.; Xiu, Z. Molecular cloning, expression, and biochemical characterization of a novel cold-active alpha-amylase from Bacillus sp. dsh19-1 (2018), Extremophiles, 22, 739-749 .
[Acer 2016] Acer, O.e.; Bekler, F.M.; Pirinccioglu, H.; Gueven, R.G.; Gueven, K. Purification and characterization of thermostable and detergent-stable alpha-amylase from Anoxybacillus sp. AH1 (2016), Food Technol. Biotechnol., 54, 70-77 .
[Channale 2016] Channale, S.M.; Bhide, A.J.; Yadav, Y.; Kashyap, G.; Pawar, P.K.; Maheshwari, V.L.; Ramasamy, S.; Giri, A.P. Characterization of two coleopteran alpha-amylases and molecular insights into their differential inhibition by synthetic alpha-amylase inhibitor, acarbose (2016), Insect Biochem. Mol. Biol., 74, 1-11 .
[Wu 2018] Wu, X.; Wang, Y.; Tong, B.; Chen, X.; Chen, J. Purification and biochemical characterization of a thermostable and acid-stable alpha-amylase from Bacillus licheniformis B4-423 (2018), Int. J. Biol. Macromol., 109, 329-337 .
[Sudan 2018] Sudan, S.K.; Kumar, N.; Kaur, I.; Sahni, G. Production, purification and characterization of raw starch hydrolyzing thermostable acidic alpha-amylase from hot springs, India (2018), Int. J. Biol. Macromol., 117, 831-839 .
[Allala 2019] Allala, F.; Bouacem, K.; Boucherba, N.; Azzouz, Z.; Mechri, S.; Sahnoun, M.; Benallaoua, S.; Hacene, H.; Jaouadi, B.; Bouanane-Darenfed, A. Purification, biochemical, and molecular characterization of a novel extracellular thermostable and alkaline alpha-amylase from Tepidimonas fonticaldi strain HB23 (2019), Int. J. Biol. Macromol., 132, 558-574 .
[Homaei 2016] Homaei, A.; Ghanbarzadeh, M.; Monsef, F. Biochemical features and kinetic properties of alpha-amylases from marine organisms (2016), Int. J. Biol. Macromol., 83, 306-314 .
[Shukla 2016] Shukla, R.J.; Singh, S.P. Structural and catalytic properties of immobilized alpha-amylase from Laceyella sacchari TSI-2 (2016), Int. J. Biol. Macromol., 85, 208-216 .
[Santorelli 2016] Santorelli, M.; Maurelli, L.; Pocsfalvi, G.; Fiume, I.; Squillaci, G.; La Cara, F.; Del Monaco, G.; Morana, A. Isolation and characterisation of a novel alpha-amylase from the extreme haloarchaeon Haloterrigena turkmenica (2016), Int. J. Biol. Macromol., 92, 174-184 .
[Lee 2016] Lee, H.W.; Jeon, H.Y.; Choi, H.J.; Kim, N.R.; Choung, W.J.; Koo, Y.S.; Ko, D.S.; You, S.; Shim, J.H. Characterization and application of BiLA, a psychrophilic alpha-amylase from Bifidobacterium longum (2016), J. Agric. Food Chem., 64, 2709-2718 .
[Roohi 2018] Roohi, A.; Kuddus, M. Strain improvement studies on Microbacterium foliorum GA2 for production of alpha-amylase in solid state fermentation Biochemical characteristics and wash performance analysis at low temperatures (2018), J. Gen. Appl. Microbiol., 63, 347-354 .
[Arabaci 2018] Arabaci, N.; Arikan, B. Isolation and characterization of a cold-active, alkaline, detergent stable alpha-amylase from a novel bacterium Bacillus subtilis N8 (2018), Prep. Biochem. Biotechnol., 48, 419-426 .
[Xu 2018] Xu, Q.; Cao, Y.; Li, X.; Liu, L.; Qin, S.; Wang, Y.; Cao, Y.; Xu, H.; Qiao, D. Purification and characterization of a novel intracellular alpha-amylase with a wide variety of substrates hydrolysis and transglycosylation activity from Paenibacillus sp. SSG-1 (2018), Protein Expr. Purif., 144, 62-70 .